Published model mus_musculus: Valine, leucine and isoleucine biosynthesis
Organism: an organism that the file does not name
1 reaction.
The model file names no subsystems; reactions are grouped by the subsystem or pathway that their identifiers have in BiGG, VMH, KEGG or MetaCyc, so a group may be only a fragment of its pathway.

1. (S)-2-Acetolactate pyruvate-lyase (carboxylating) (R00226)
   2 Pyruvate => CO2 + (S)-2-Acetolactate  (cytosol)